mlaE, ABC transporter maintaining OM lipid asymmetry, inner membrane permease protein (Escherichia coli K-12)

Lipid-related gene in the LIPID MAPS Proteome Database (LMP007627). Gene ID 947732. UniProt P64606.

Synonyms: ECK3183; JW3161; vpsB; yrbE
Summary: YrbE is in an operon with ABC transporter homologs and may be a permease protein. [More information is available at EcoGene: EG12800]. Yrbe is the membrane component of a predicted ABC superfamily toluene efflux transporter. [More information is available at EcoCyc: EG12800].
Disruption Phenotype: Mutation confers sensitivity to SDS-EDTA and leads to accumulation of phospholipid in the outer leaflet of the outer membrane. {ECO:0000269 PubMed:19383799}.
Function: Part of the ABC transporter complex MlaFEDB that actively prevents phospholipid accumulation at the cell surface. Probably maintains lipid asymmetry in the outer membrane by retrograde trafficking of phospholipids from the outer membrane to the inner membrane. {ECO:0000269 PubMed:19383799}.
Similarity: Belongs to the MlaE permease family. {ECO:0000305}.
Subcellular Location: Cell inner membrane {ECO:0000269 PubMed:19383799}; Multi-pass membrane protein {ECO:0000269 PubMed:19383799}.
Subunit: The complex is composed of two ATP-binding proteins (MlaF), two transmembrane proteins (MlaE), two cytoplasmic solute- binding proteins (MlaB) and a periplamic solute-binding protein (MlaD). {ECO:0000305 PubMed:19383799}.
KEGG pathways: ABC transporters; Phospholipid transport system
GO function: phospholipid binding (IMP); phospholipid transporter activity (IMP)
GO process: phospholipid transport (IMP)
GO component: integral component of membrane (IEA); plasma membrane (IEA)
Domains: Permease domain